Curated chemical-gene interactions, Comparative Toxicogenomics Database
Organism: Xenopus laevis

Interactions in context:
- [the compound affects the susceptibility to Triiodothyronine] which results in decreased activity of THRB protein (PMID 28728110)

Compound: Diclofenac (MeSH D004008)
